Organism: Homo sapiens
Source: UniProt tissue, tissue

Members (10):
- CPQ, DSTYK, GNG2, GOLM1, ITGB3BP, NIBAN1, PDE4B, PHF7, SLC22A15, SRRM2

Category: White blood cells